Strychnine (cpd03932) in ModelSEED biochemistry

formula C21H23N2O2, charge 1, mass 334.0; SMILES O=C1C[C@@H]2OCC=C3C[NH+]4CC[C@]56c7ccccc7N1[C@H]5[C@H]2[C@H]3C[C@H]46; InChIKey QMGVPVSNSZLJIA-FVWCLLPLSA-O

Synonyms: strychnidin-10-one

KEGG C06522; MetaCyc CPD-21554

Formed in:
- H+ + prestrychnine <=> 2 H2O + Strychnine (rxn60479)
Consumed in:
- Strychnine => Strictosidine (rxn12138)